DEF6 (differentially expressed in FDCP 6 homolog (mouse))
Signalling relations curated in SPIKE. Organism: Homo sapiens.

Interacts with: BEGAIN (Y2H) [PMID 16189514]; RHOA (IP) [PMID 16189514]; ZAP70 [PMID 12648457]; CDC42 (IP) [PMID 16189514]; RAC1 (IP) [PMID 16189514]; RAC2 (IP) [PMID 16189514]